EPHB3 (EPH receptor B3)
Signalling relations curated in SPIKE. Organism: Homo sapiens.

- Member of: RTKs (family)
- Interacts with: AFDN (Y2H) [PMID 9707552]; FYN (IP) [PMID 16713569]; ALK (Y2H) [PMID 17145710]; CRK (IP) [PMID 16713569]